Organism: Escherichia coli K-12 MG1655
Source: RegulonDB 14.5
Location: 1419156-1419456, reverse strand
Promoter sequences: the transcription start is the capital letter

Genes in order:
1. ydaG (b1355): Rac prophage; uncharacterized protein YdaG
2. ydaF (b4527): Rac prophage; DUF1391 domain-containing protein YdaF

Transcription units:
- ydaG, ydaF. Weak evidence.

Operon: ydaGF
